14-hydroxypreaspyridone A (cpd32361) in ModelSEED biochemistry

formula C19H25NO5, charge 0, mass 346.402; SMILES CCC(C)CC(C)C(=O)c1c(O)[nH]c(C(O)c2ccc(O)cc2)c1O; InChIKey WBLQYWLOLSANHQ-UHFFFAOYSA-N

MetaCyc CPD-17152

Formed in:
- O2 + 2 H+ + NADH-P-OR-NOP + preaspyridone A <=> H2O + NAD-P-OR-NOP + 14-hydroxypreaspyridone A (rxn41557)
- O2 + Reduced flavin + preaspyridone A <=> H2O + Flavin + 14-hydroxypreaspyridone A (rxn60176)